Regulated entity: MSN/PDZD8
Type: complex
Organism: Homo sapiens
Identifier: SIGNOR-C61
Members: MSN, PDZD8

Curated causal relations that act on it:
MSN (Moesin) is a component of MSN/PDZD8 (complex).
  Evidence (PMID 21549406; Homo sapiens): These results demonstrated that both human moesin and its newly identified binding partner, pdzd8 had similar effects on host mt networks, suggesting that they are likely to function as part of a stable mt regulatory complex.

PDZD8 (PDZ domain-containing protein 8) is a component of MSN/PDZD8 (complex).
  Evidence (PMID 21549406; Homo sapiens): These results demonstrated that both human moesin and its newly identified binding partner, pdzd8 had similar effects on host mt networks, suggesting that they are likely to function as part of a stable mt regulatory complex.